Selenocysteinyl-tRNA(Sec) biosynthesis in Bordetella bronchiseptica (strain ATCC BAA-588 / NCTC 13252 / RB50) (Alcaligenes bronchisepticus)

Class: Aminoacyl-tRNA biosynthesis

Sub-pathway: L-seryl-tRNA(Sec) from L-serine and tRNA(Sec)
Step 1 of 1: Serine--tRNA ligase, gene serS (BB3908), UniProt Q7WCM7, EC 6.1.1.11
  tRNA(Ser) + L-serine + ATP = L-seryl-tRNA(Ser) + AMP + diphosphate + H(+) [RHEA:12292]
  tRNA(Sec) + L-serine + ATP = L-seryl-tRNA(Sec) + AMP + diphosphate + H(+) [RHEA:42580]
  Location: Cytoplasm
  Function: Catalyzes the attachment of serine to tRNA(Ser). Is also able to aminoacylate tRNA(Sec) with serine, to form the misacylated tRNA L-seryl-tRNA(Sec), which will be further converted into selenocysteinyl-tRNA(Sec).
  Evidence for the pathway: by sequence model
